Mitochondrial pathway: Vitamin A metabolism
Species: Mus musculus
Database: MitoCarta3.0 (Rath et al. 2021, PMID:33174596)
Parent terms: is a Vitamin metabolism

Members (5):
- Rdh13 (retinol dehydrogenase 13 (all-trans and 9-cis)): (inner membrane)
- Akr1b10 (aldo-keto reductase family 1, member B10)
- Rdh14 (retinol dehydrogenase 14 (all-trans and 9-cis)): (membrane)
- Dhrs4 (dehydrogenase/reductase 4): (matrix)
- Bco2 (beta-carotene oxygenase 2): (inner membrane)
